The Nanoparticle-mediated Photoporation (NmPP) Family (TC 1.O.6)

Transporter Classification Database family. Class 1: Channels/Pores; subclass 1.O: .

The Nanoparticle-mediated Photoporation (NmPP) Family There are several types of nanoparticles that can cause macromolecules (and smaller molecules) to enter cells. There is, for example, (1) gold nanoparticle-mediated photoporation in which vapor nanobubbles outperform direct heating for delivering macromolecules in live cells (Xiong et al. 2014). As only a single nanosecond laser pulse is required for this method, vapor nanobubbles are an interesting photoporation mechanism that may prove useful for efficient high-throughput macromolecular delivery. (2) Surface functionalization with polyethylene glycol (PEG) and polyethyleneimine (PEI) has been shown to improve the performance of graphene-based materials for safe and efficient intracellular delivery by laser-induced photoporation (Liu et al. 2020). Modification of graphene-based nanoparticles with PEG and especially PEI to enhance colloidal stability while retaining photoporation functionality provideS better colloidal stability in cell medium, resulting in more uniform transfection and overall increased efficiency. (3) Intracellular delivery of mRNA in adherent and suspension cells by vapor nanobubble (VNB) photoporation has proven to be effective (Raes et al. 2020). Thus, VNB photoporation is a gentle and efficient technology for intracellular mRNA delivery. (4) It has been found that serum protects cells and increases intracellular delivery of molecules by nanoparticle-mediated photoporation (Kumar et al. 2021). Interactions between amphiphilic domains of polymers with the cell membrane may help cells maintain viability, possibly by facilitating transmembrane pore closure. In this way, serum components or synthetic polymers can be used to increase intracellular delivery by nanoparticle-mediated photoporation while maintaining high cell viability. (5) INALLY, Kumar et al. 2021 optimized intracellular macromolecular delivery by nanoparticle-mediated photoporation, showing that long exposure at low laser fluence optimizes intracellular macromolecule delivery.